Type: protein
Organism: Homo sapiens

Targets:
1. [this protein] up-regulates the activity of AR by binding. PMID 15861399
2. [this protein] up-regulates the quantity of CBLL1 by binding. PMID 31952268
3. [this protein] stabilizes FLCN by binding. PMID 27353360
4. [this protein] stabilizes NOD2 by binding. PMID 23019338
5. [this protein] up-regulates the activity of NOS3 by binding. PMID 9580552
6. [this protein] down-regulates APAF1 by binding. PMID 10944114

Regulator: HSP90AB1
Identifier: P08238
Protein name: Heat shock protein HSP 90-beta